MNXR201601: reaction in the MetaNetX namespace

Reaction: AH2 + 5-aminomethyl-dUMP in DNA + glyoxylate = 5-N(alpha)-glycyl-dTMP in DNA + A + H2O
Not balanced or not checked.
Compounds:
- AH2 (MNXM1105763; chebi:17499), H4*, charge 0, SMILES [H][*]([H])([H])[H]
- 5-aminomethyl-dUMP in DNA (MNXM1563365; rheaG:18044)
- glyoxylate (MNXM69; chebi:36655), C2HO3, charge -1, SMILES O=CC(=O)[O-]
- 5-N(alpha)-glycyl-dTMP in DNA (MNXM1563361; rheaG:18040)
- A (MNXM35; chebi:13193), H4*, charge 0, SMILES [H][*]([H])([H])[H]
- H2O (WATER; mnx:WATER), H2O, charge 0, SMILES [H]O[H]

The same reaction in each source database:
- Rhea 71559: 5-N(alpha)-glycyl-dTMP in DNA + A + H2O = 5-aminomethyl-dUMP in DNA + glyoxylate + AH2
